ipla-1, Protein IPLA-1 (Caenorhabditis elegans)

Lipid-related gene in the LIPID MAPS Proteome Database (LMP007849). Gene ID 173795. UniProt Q21478, Q8WQE0, G4SGU1.

Synonyms: CELE_M03A1.6
GO function: calcium-independent phospholipase A2 activity (IDA); metal ion binding (IEA); phosphatidic acid binding (IDA); phosphatidylcholine 1-acylhydrolase activity (IDA); phosphatidylinositol-4,5-bisphosphate binding (IDA); phosphatidylinositol-4-phosphate binding (IDA); phosphatidylserine binding (IDA); protein homodimerization activity (IPI)
GO process: phosphatidylcholine catabolic process (IDA); phosphatidylinositol catabolic process (ISS); phosphatidylinositol metabolic process (IDA); protein homotetramerization (IPI); protein homotrimerization (IPI); regulation of asymmetric cell division (IMP); regulation of protein localization (IMP)
GO component: cytosol (IDA); endoplasmic reticulum (IDA); nucleus (IDA)
Domains: Alpha/Beta hydrolase fold; DDHD